# interleukin 21 receptor
KEGG ortholog K05075
Symbol: IL21R, CD360

## Pathways
* Cytokine-cytokine receptor interaction (map04060)
* JAK-STAT signaling pathway (map04630)
* Th17 cell differentiation (map04659)
* Inflammatory bowel disease (map05321)

## Diseases
* Disorders of adaptive immunity (H02526)

## Functional classification
* KEGG Orthology (KO) > Brite Hierarchies > Protein families: signaling and cellular processes > Cytokine receptors
* KEGG Orthology (KO) > Brite Hierarchies > Protein families: signaling and cellular processes > CD molecules
* Cytokine receptors > Interleukin receptor families > IL2 receptor family
* CD molecules > Proteins

## Genes in model organisms
* Homo sapiens (human): IL21R
* Mus musculus (house mouse): Il21r
* Rattus norvegicus (rat): Il21r
* Danio rerio (zebrafish): il21r.1

## References
* Parrish-Novak J et al. Interleukin 21 and its receptor are involved in NK cell expansion and regulation of lymphocyte function. Nature 408:57-63 (2000) doi:10.1038/35040504
* Leonard WJ et al. Interleukin 21: a cytokine/cytokine receptor system that has come of age. J Leukoc Biol 84:348-56 (2008) doi:10.1189/jlb.0308149
